Organism: Pasteurella multocida (strain Pm70)

Sub-pathway: L-methionine from L-homocysteine (MetE route)
Step 1 of 1: 5-methyltetrahydropteroyltriglutamate--homocysteine methyltransferase, gene metE (PM0420), UniProt P57843, EC 2.1.1.14
  5-methyltetrahydropteroyltri-L-glutamate + L-homocysteine = tetrahydropteroyltri-L-glutamate + L-methionine [RHEA:21196]
  Cofactors: Zn(2+)
  Function: Catalyzes the transfer of a methyl group from 5-methyltetrahydrofolate to homocysteine resulting in methionine formation.
  Evidence for the pathway: by sequence model

Sub-pathway: O-acetyl-L-homoserine from L-homoserine
Step 1 of 1: Homoserine O-acetyltransferase, gene metXA (PM0866), UniProt P57884, EC 2.3.1.31
  L-homoserine + acetyl-CoA = O-acetyl-L-homoserine + CoA [RHEA:13701]
  Location: Cytoplasm
  Evidence for the pathway: by sequence model

Pathway: L-methionine biosynthesis via de novo pathway (amino-acid biosynthesis) in Pasteurella multocida (strain Pm70).
